MNXR117753: 3-oxo-24-ethyl-cholest-4-ene C-26 monooxygenase

Reaction: 3-oxo-24-ethyl-26-hydroxy-cholest-4-ene + NAD(+) + H2O = NADH + beta-sitostenone + H(+) + O2
Mass and charge balanced.
Compounds:
- 3-oxo-24-ethyl-26-hydroxy-cholest-4-ene (MNXM10079; metacycM:CPD-13796), C29H48O2, charge 0, SMILES CC[C@H](CC[C@@H](C)[C@H]1CC[C@H]2[C@@H]3CCC4=CC(=O)CC[C@]4(C)[C@H]3CC[C@]12C)C(C)CO
- NAD(+) (MNXM8; chebi:57540), C21H26N7O14P2, charge -1, SMILES NC(=O)C1=CC=C[N+]([C@@H]2O[C@H](COP(=O)([O-])OP(=O)([O-])OC[C@H]3O[C@@H](N4C=NC5=C4N=CN=C5N)[C@H](O)[C@@H]3O)[C@@H](O)[C@H]2O)=C1
- H2O (WATER; mnx:WATER), H2O, charge 0, SMILES [H]O[H]
- NADH (MNXM10; chebi:57945), C21H27N7O14P2, charge -2, SMILES NC(=O)C1=CN([C@@H]2O[C@H](COP(=O)([O-])OP(=O)([O-])OC[C@H]3O[C@@H](N4C=NC5=C4N=CN=C5N)[C@H](O)[C@@H]3O)[C@@H](O)[C@H]2O)C=CC1
- beta-sitostenone (MNXM1370926; chebi:68105), C29H48O, charge 0, SMILES CC[C@H](CC[C@@H](C)[C@H]1CC[C@H]2[C@@H]3CCC4=CC(=O)CC[C@]4(C)[C@H]3CC[C@]12C)C(C)C
- H(+) (MNXM1; mnx:PROTON), H, charge 1, SMILES [H+]
- O2 (MNXM735438; chebi:15379), O2, charge 0, SMILES O=O
EC numbers: 1.14.13; 1.14.13.-

The same reaction in each source database:
- MetaCyc RXN-12788 (3-oxo-24-ethyl-cholest-4-ene C-26 monooxygenase): 3-oxo-24-ethyl-cholest-4-ene + dioxygen + NADH + H+ => 3-oxo-24-ethyl-26-hydroxy-cholest-4-ene + H2O + NAD+
- ModelSEED rxn23183 (3-oxo-24-ethyl-cholest-4-ene C-26 monooxygenase; RXN-12788.c): NADH + O2 + H+ + 3-oxo-24-ethyl-cholest-4-ene = H2O + NAD + 3-oxo-24-ethyl-26-hydroxy-cholest-4-ene
